Lipopolysaccharides (part 43 of 46)
Homo sapiens, Comparative Toxicogenomics Database, MeSH D008070

- Lipopolysaccharides promotes the reaction [Estrogens, Conjugated (USP) results in increased estradiol secretion], in Hepatocytes, Cells, Cultured (PMID 31217279)
- irosustat inhibits the reaction [Lipopolysaccharides promotes the reaction [[Estrogens, Conjugated (USP) results in increased abundance of Estrone] which results in increased estrone secretion]], in Hepatocytes, Cells, Cultured (PMID 31217279)
- irosustat inhibits the reaction [Lipopolysaccharides promotes the reaction [Estrogens, Conjugated (USP) results in increased estrone secretion]], in Hepatocytes, Cells, Cultured (PMID 31217279)
- Lipopolysaccharides promotes the reaction [[Estrogens, Conjugated (USP) results in increased abundance of Estrone] which results in increased estrone secretion], in Hepatocytes, Cells, Cultured (PMID 31217279)
- Lipopolysaccharides promotes the reaction [Estrogens, Conjugated (USP) results in increased estrone secretion], in Hepatocytes, Cells, Cultured (PMID 31217279)
- [Lipopolysaccharides results in increased susceptibility to 3'-O-(4-benzoyl)benzoyladenosine 5'-triphosphate] which affects export from cell, in U937 Cells (PMID 29378952)
- [[Lipopolysaccharides results in increased susceptibility to 3'-O-(4-benzoyl)benzoyladenosine 5'-triphosphate] which affects export from cell] which results in increased export of Potassium, in U937 Cells (PMID 29378952)
- Acetylcysteine inhibits the reaction [Acrolein promotes the reaction [Lipopolysaccharides results in decreased glutathione peroxidase activity]], in Human Umbilical Vein Endothelial Cells (PMID 36055550)
- Acetylcysteine inhibits the reaction [Lipopolysaccharides promotes the reaction [Acrolein results in decreased glutathione peroxidase activity]], in Human Umbilical Vein Endothelial Cells (PMID 36055550)
- Acrolein promotes the reaction [Lipopolysaccharides results in decreased glutathione peroxidase activity], in Human Umbilical Vein Endothelial Cells (PMID 36055550)
- Lipopolysaccharides promotes the reaction [Acrolein results in decreased glutathione peroxidase activity], in Human Umbilical Vein Endothelial Cells (PMID 36055550)
- Lipopolysaccharides results in decreased glutathione peroxidase activity, in Human Umbilical Vein Endothelial Cells (PMID 36055550)
- [Lipopolysaccharides co-treated with Propofol] results in decreased growth, in Caco-2 Cells (PMID 35953652)
- Lipopolysaccharides inhibits the reaction [Sevoflurane results in increased growth], in Caco-2 Cells (PMID 35953652)
- Lipopolysaccharides results in decreased growth, in Caco-2 Cells (PMID 35953652)
- Lipopolysaccharides results in increased inflammatory response, in HT29 Cells (PMID 24001438)
- Plant Extracts inhibits the reaction [Lipopolysaccharides results in increased inflammatory response], in HT29 Cells (PMID 24001438)
- apilimod inhibits the reaction [[IFNG protein co-treated with Lipopolysaccharides] results in increased interleukin-10 production], in Leukocytes, Mononuclear (PMID 17053051)
- apilimod inhibits the reaction [[IFNG protein co-treated with Lipopolysaccharides] results in increased interleukin-12 production], in Leukocytes, Mononuclear (PMID 17053051)
- Lipopolysaccharides results in increased interleukin-12 production, in Monocytes (PMID 34740670)
- apilimod inhibits the reaction [[IFNG protein co-treated with Lipopolysaccharides] results in increased interleukin-23 production], in Leukocytes, Mononuclear (PMID 17053051)
- Lipopolysaccharides results in increased interleukin-27 production, in Monocytes, Dendritic Cells, Cells, Cultured (PMID 30421605)
- apilimod inhibits the reaction [[IFNG protein co-treated with Lipopolysaccharides] results in increased interleukin-6 production], in Leukocytes, Mononuclear (PMID 17053051)
- Chloroquine inhibits the reaction [[[Lipopolysaccharides results in increased positive regulation of cytokine production involved in inflammatory response] which results in increased interleukin-6 production] which results in increased secretion of IL6 protein], in Leukocytes, Mononuclear (PMID 9002011)
- Hydroxychloroquine inhibits the reaction [[[Lipopolysaccharides results in increased positive regulation of cytokine production involved in inflammatory response] which results in increased interleukin-6 production] which results in increased secretion of IL6 protein], in Leukocytes, Mononuclear (PMID 9002011)
- [[Lipopolysaccharides results in increased positive regulation of cytokine production involved in inflammatory response] which results in increased interleukin-6 production] which results in increased secretion of IL6 protein, in Leukocytes, Mononuclear (PMID 9002011)
- Lipopolysaccharides affects iron ion homeostasis, in Urinary Bladder, Epithelial Cells, Cell Line, Tumor (PMID 37702107)
- [Lipopolysaccharides affects iron ion homeostasis] which results in increased abundance of Iron, in Urinary Bladder, Epithelial Cells, Cell Line, Tumor (PMID 37702107)
- Tolterodine Tartrate inhibits the reaction [[Lipopolysaccharides affects iron ion homeostasis] which results in increased abundance of Iron], in Urinary Bladder, Epithelial Cells, Cell Line, Tumor (PMID 37702107)
- doramapimod promotes the reaction [Lipopolysaccharides results in increased JUN kinase activity], in U937 Cells (PMID 28629242)
- Lipopolysaccharides results in increased JUN kinase activity, in U937 Cells (PMID 28629242)
- SB 203580 promotes the reaction [Lipopolysaccharides results in increased JUN kinase activity], in U937 Cells (PMID 28629242)
- Dexamethasone inhibits the reaction [Lipopolysaccharides results in increased leukocyte adhesion to vascular endothelial cell], in Human Umbilical Vein Endothelial Cells (PMID 32679256)
- gingerenone A inhibits the reaction [Lipopolysaccharides results in increased leukocyte adhesion to vascular endothelial cell], in Human Umbilical Vein Endothelial Cells, Monocytes, Cell Line, Tumor (PMID 28513976)
- Lipopolysaccharides results in increased leukocyte adhesion to vascular endothelial cell, in Human Umbilical Vein Endothelial Cells (PMID 32679256)
- Lipopolysaccharides results in increased leukocyte degranulation, in Granulocytes (PMID 11302825)
- Thalidomide inhibits the reaction [Lipopolysaccharides results in increased leukocyte degranulation], in Granulocytes (PMID 11302825)
- [IFNG protein co-treated with Lipopolysaccharides] results in increased leukotriene metabolic process, in Macrophages, Cells, Cultured (PMID 39688681)
- [[IFNG protein co-treated with Lipopolysaccharides] results in increased leukotriene metabolic process] which results in increased secretion of Leukotriene B4, in Macrophages, Cells, Cultured (PMID 39688681)
- [TXNIP protein co-treated with Lipopolysaccharides] results in increased lipid catabolic process, in Hepatocytes, Cell Line, Tumor (PMID 24451003)
- FANCA mRNA alternative form affects the reaction [[Lipopolysaccharides affects lipid oxidation] which results in increased abundance of Malondialdehyde], in Kidney Tubules, Proximal, Cell Line, Transformed (PMID 37483096)
- HIPK1 protein inhibits the reaction [MIR335 mRNA inhibits the reaction [Lipopolysaccharides results in increased lipid oxidation]], in Kidney Tubules, Proximal, Cell Line, Transformed (PMID 36052886)
- HIPK1 protein inhibits the reaction [MIR335 mRNA inhibits the reaction [[Lipopolysaccharides results in increased lipid oxidation] which results in increased abundance of Malondialdehyde]], in Kidney Tubules, Proximal, Cell Line, Transformed (PMID 36052886)
- Lipopolysaccharides affects lipid oxidation, in Kidney Tubules, Proximal, Cell Line, Transformed (PMID 37483096)
- [Lipopolysaccharides affects lipid oxidation] which results in increased abundance of Malondialdehyde, in Kidney Tubules, Proximal, Cell Line, Transformed (PMID 37483096)
- Lipopolysaccharides results in increased lipid oxidation, in Lung, Microvessels, Endothelial Cells, Cells, Cultured (PMID 33930521)
- Lipopolysaccharides results in increased lipid oxidation, in Kidney Tubules, Proximal, Cell Line, Transformed (PMID 36052886)
- Lipopolysaccharides results in increased lipid oxidation, in Urinary Bladder, Epithelial Cells, Cell Line, Tumor (PMID 37702107, 38009396)
- [Lipopolysaccharides results in increased lipid oxidation] which results in increased abundance of Malondialdehyde, in Lung, Microvessels, Endothelial Cells, Cells, Cultured (PMID 33930521)
- [Lipopolysaccharides results in increased lipid oxidation] which results in increased abundance of Malondialdehyde, in Kidney Tubules, Proximal, Cell Line, Transformed (PMID 36052886)
- [Lipopolysaccharides results in increased lipid oxidation] which results in increased abundance of Malondialdehyde, in Urinary Bladder, Epithelial Cells, Cell Line, Tumor (PMID 37702107, 38009396)
- MIR17 affects the reaction [FANCA mRNA alternative form affects the reaction [[Lipopolysaccharides affects lipid oxidation] which results in increased abundance of Malondialdehyde]], in Kidney Tubules, Proximal, Cell Line, Transformed (PMID 37483096)
- MIR17 inhibits the reaction [[Lipopolysaccharides affects lipid oxidation] which results in increased abundance of Malondialdehyde], in Kidney Tubules, Proximal, Cell Line, Transformed (PMID 37483096)
- MIR335 mRNA inhibits the reaction [Lipopolysaccharides results in increased lipid oxidation], in Kidney Tubules, Proximal, Cell Line, Transformed (PMID 36052886)
- MIR335 mRNA inhibits the reaction [[Lipopolysaccharides results in increased lipid oxidation] which results in increased abundance of Malondialdehyde], in Kidney Tubules, Proximal, Cell Line, Transformed (PMID 36052886)
- monophosphoryl lipid A inhibits the reaction [USP18 protein inhibits the reaction [Lipopolysaccharides results in increased lipid oxidation]], in Lung, Microvessels, Endothelial Cells, Cells, Cultured (PMID 33930521)
- monophosphoryl lipid A inhibits the reaction [USP18 protein inhibits the reaction [[Lipopolysaccharides results in increased lipid oxidation] which results in increased abundance of Malondialdehyde]], in Lung, Microvessels, Endothelial Cells, Cells, Cultured (PMID 33930521)
- oxybutynin inhibits the reaction [[Lipopolysaccharides results in increased lipid oxidation] which results in increased abundance of Malondialdehyde], in Urinary Bladder, Epithelial Cells, Cell Line, Tumor (PMID 38009396)
- Tolterodine Tartrate inhibits the reaction [[Lipopolysaccharides results in increased lipid oxidation] which results in increased abundance of Malondialdehyde], in Urinary Bladder, Epithelial Cells, Cell Line, Tumor (PMID 37702107)
- TRPM7 protein inhibits the reaction [MIR17 inhibits the reaction [[Lipopolysaccharides affects lipid oxidation] which results in increased abundance of Malondialdehyde]], in Kidney Tubules, Proximal, Cell Line, Transformed (PMID 37483096)
- USP18 protein inhibits the reaction [Lipopolysaccharides results in increased lipid oxidation], in Lung, Microvessels, Endothelial Cells, Cells, Cultured (PMID 33930521)
- USP18 protein inhibits the reaction [[Lipopolysaccharides results in increased lipid oxidation] which results in increased abundance of Malondialdehyde], in Lung, Microvessels, Endothelial Cells, Cells, Cultured (PMID 33930521)
- ZNF644 mRNA alternative form inhibits the reaction [MIR335 mRNA inhibits the reaction [Lipopolysaccharides results in increased lipid oxidation]], in Kidney Tubules, Proximal, Cell Line, Transformed (PMID 36052886)
- ZNF644 mRNA alternative form inhibits the reaction [MIR335 mRNA inhibits the reaction [[Lipopolysaccharides results in increased lipid oxidation] which results in increased abundance of Malondialdehyde]], in Kidney Tubules, Proximal, Cell Line, Transformed (PMID 36052886)
- ZNF644 mRNA alternative form promotes the reaction [Lipopolysaccharides results in increased lipid oxidation], in Kidney Tubules, Proximal, Cell Line, Transformed (PMID 36052886)
- ZNF644 mRNA alternative form promotes the reaction [[Lipopolysaccharides results in increased lipid oxidation] which results in increased abundance of Malondialdehyde], in Kidney Tubules, Proximal, Cell Line, Transformed (PMID 36052886)
- ASGR1 affects the reaction [[kukoamine B results in increased lipopolysaccharide transport] which results in increased uptake of Lipopolysaccharides], in Hep G2 Cells (PMID 27542278)
- [kukoamine B results in increased lipopolysaccharide transport] which results in increased uptake of Lipopolysaccharides, in Hep G2 Cells (PMID 27542278)
- Lipopolysaccharides results in increased lymphocyte activation, in Blood, Leukocytes, Mononuclear, Cells, Cultured (PMID 1371491)
- [IFNG protein co-treated with Lipopolysaccharides] results in increased macrophage activation, in THP-1 Cells, Macrophages (PMID 38000456)
- [[IFNG protein co-treated with Lipopolysaccharides] results in increased macrophage activation] which results in increased expression of CD86 mRNA, in THP-1 Cells, Macrophages (PMID 38000456)
- [[IFNG protein co-treated with Lipopolysaccharides] results in increased macrophage activation] which results in increased expression of IL6 mRNA, in THP-1 Cells, Macrophages (PMID 38000456)
- [[IFNG protein co-treated with Lipopolysaccharides] results in increased macrophage activation] which results in increased expression of NOS2 mRNA, in THP-1 Cells, Macrophages (PMID 38000456)
- [Irinotecan co-treated with Lipopolysaccharides] results in increased macrophage activation, in Macrophages, Cell Line (PMID 26431797)
- Lipopolysaccharides results in increased macrophage activation, in Macrophages, Cell Line (PMID 17084265)
- Lipopolysaccharides results in increased macrophage activation, in THP-1 Cells, Macrophages (PMID 30578886)
- Lipopolysaccharides results in increased macrophage activation, in THP-1 Cells (PMID 37182445)
- [Lipopolysaccharides results in increased macrophage activation] which results in decreased expression of PRKD1 protein, in THP-1 Cells (PMID 37182445)
- [Lipopolysaccharides results in increased macrophage activation] which results in decreased expression of PRKD3 protein, in THP-1 Cells (PMID 37182445)
- [Lipopolysaccharides results in increased macrophage activation] which results in increased expression of and results in increased phosphorylation of PRKD2 protein, in THP-1 Cells (PMID 37182445)
- Naloxone inhibits the reaction [Lipopolysaccharides results in increased macrophage activation], in Macrophages, Cell Line (PMID 17084265)
- PKM protein alternative form affects the reaction [[[IFNG protein co-treated with Lipopolysaccharides] results in increased macrophage activation] which results in increased expression of CD86 mRNA], in THP-1 Cells, Macrophages (PMID 38000456)
- PKM protein alternative form affects the reaction [[[IFNG protein co-treated with Lipopolysaccharides] results in increased macrophage activation] which results in increased expression of IL6 mRNA], in THP-1 Cells, Macrophages (PMID 38000456)
- PKM protein alternative form affects the reaction [[[IFNG protein co-treated with Lipopolysaccharides] results in increased macrophage activation] which results in increased expression of NOS2 mRNA], in THP-1 Cells, Macrophages (PMID 38000456)
- Cadmium inhibits the reaction [[Lipopolysaccharides affects macrophage cytokine production] which results in increased expression of CXCL8 mRNA], in THP-1 Cells, Macrophages (PMID 27496894)
- Cadmium inhibits the reaction [[Lipopolysaccharides affects macrophage cytokine production] which results in increased expression of IL6 mRNA], in THP-1 Cells, Macrophages (PMID 27496894)
- Cadmium inhibits the reaction [[Lipopolysaccharides affects macrophage cytokine production] which results in increased expression of IL6 protein], in THP-1 Cells, Macrophages (PMID 27496894)
- Cadmium inhibits the reaction [[Lipopolysaccharides affects macrophage cytokine production] which results in increased expression of TNF mRNA], in THP-1 Cells, Macrophages (PMID 27496894)
- Cadmium inhibits the reaction [[Lipopolysaccharides affects macrophage cytokine production] which results in increased secretion of CXCL8 protein], in THP-1 Cells, Macrophages (PMID 27496894)
- Cadmium inhibits the reaction [[Lipopolysaccharides affects macrophage cytokine production] which results in increased secretion of TNF protein], in THP-1 Cells, Macrophages (PMID 27496894)
- Lipopolysaccharides affects macrophage cytokine production, in THP-1 Cells, Macrophages (PMID 27496894)
- [Lipopolysaccharides affects macrophage cytokine production] which results in increased expression of IL6 protein, in THP-1 Cells, Macrophages (PMID 27496894)
- [Lipopolysaccharides affects macrophage cytokine production] which results in increased secretion of CXCL8 protein, in THP-1 Cells, Macrophages (PMID 27496894)
- [Lipopolysaccharides affects macrophage cytokine production] which results in increased secretion of IL6 protein, in THP-1 Cells, Macrophages (PMID 27496894)
- [Lipopolysaccharides affects macrophage cytokine production] which results in increased secretion of TNF protein, in THP-1 Cells, Macrophages (PMID 27496894)
- [Lipopolysaccharides co-treated with IFNG protein] affects the reaction [Tetradecanoylphorbol Acetate results in increased macrophage differentiation], in THP-1 Cells (PMID 30329025)
- 1-(4-(1,1-dimethylheptyl)-2,6-dimethoxyphenyl)-3-methylcyclohexanol inhibits the reaction [Lipopolysaccharides affects maintenance of blood-brain barrier], in Brain, Microvessels, Endothelial Cells, Cells, Cultured (PMID 22442067)
- Lipopolysaccharides affects maintenance of blood-brain barrier, in Brain, Microvessels, Endothelial Cells, Cells, Cultured (PMID 22442067)
- (+)-JQ1 compound inhibits the reaction [Lipopolysaccharides results in increased mature conventional dendritic cell differentiation], in Blood (PMID 25725100)
- Lipopolysaccharides results in increased mature conventional dendritic cell differentiation, in Blood (PMID 25725100)
- 2-chloro-5-nitrobenzanilide inhibits the reaction [Cannabidiol inhibits the reaction [Lipopolysaccharides results in increased mitochondrial DNA replication]], in Mouth, Keratinocytes, Mitochondria (PMID 34269108)
- Cannabidiol inhibits the reaction [Lipopolysaccharides results in increased mitochondrial DNA replication], in Mouth, Keratinocytes, Mitochondria (PMID 34269108)
- Lipopolysaccharides results in increased mitochondrial DNA replication, in Mouth, Keratinocytes, Mitochondria (PMID 34269108)
- Glyburide inhibits the reaction [Lipopolysaccharides affects monoatomic cation channel activity], in Human Umbilical Vein Endothelial Cells (PMID 21565835)
- Lipopolysaccharides affects monoatomic cation channel activity, in Human Umbilical Vein Endothelial Cells (PMID 21565835)
- acetovanillone inhibits the reaction [Lipopolysaccharides results in increased NAD(P)H oxidase H2O2-forming activity], in Dermis, Fibroblasts, Cell Line (PMID 24967690)
- eupafolin inhibits the reaction [Lipopolysaccharides results in increased NAD(P)H oxidase H2O2-forming activity], in Dermis, Fibroblasts, Cell Line (PMID 24967690)
- Lipopolysaccharides results in increased NAD(P)H oxidase H2O2-forming activity, in Dermis, Fibroblasts, Cell Line (PMID 24967690)
- TLR4 protein affects the reaction [Lipopolysaccharides results in increased NAD(P)H oxidase H2O2-forming activity], in Dermis, Fibroblasts, Cell Line (PMID 24967690)
- DKK3 protein inhibits the reaction [MIR98 inhibits the reaction [Lipopolysaccharides results in increased negative regulation of angiogenesis]], in Lung, Microvessels, Endothelial Cells, Cell Line (PMID 38945840)
- DKK3 protein promotes the reaction [Lipopolysaccharides results in increased negative regulation of angiogenesis], in Lung, Microvessels, Endothelial Cells, Cell Line (PMID 38945840)
- Lipopolysaccharides results in increased negative regulation of angiogenesis, in Lung, Microvessels, Endothelial Cells, Cell Line (PMID 38945840)
- MIR98 inhibits the reaction [Lipopolysaccharides results in increased negative regulation of angiogenesis], in Lung, Microvessels, Endothelial Cells, Cell Line (PMID 38945840)
- [IFNG protein co-treated with Lipopolysaccharides] results in increased negative regulation of cell growth, in A549 Cells (PMID 36277599)
- 3,4-dihydro-5-(4-(1-piperidinyl)butoxy)-1(2H)-isoquinolinone inhibits the reaction [[Lipopolysaccharides co-treated with IFNG protein] results in increased negative regulation of cell population proliferation], in Microglia, Cell Line, Tumor (PMID 23011206)
- Apigenin inhibits the reaction [Lipopolysaccharides results in increased negative regulation of cell population proliferation], in Mast Cells, Cell Line, Tumor (PMID 36350155)
- Carnosine inhibits the reaction [[Lipopolysaccharides co-treated with IFNG protein] results in increased negative regulation of cell population proliferation], in Microglia, Cell Line, Tumor (PMID 23011206)
- HIPK1 protein inhibits the reaction [MIR335 mRNA inhibits the reaction [Lipopolysaccharides results in increased negative regulation of cell population proliferation]], in Kidney Tubules, Proximal, Cell Line, Transformed (PMID 36052886)
- [IFNG protein co-treated with Lipopolysaccharides] results in increased negative regulation of cell population proliferation, in A549 Cells (PMID 36277599)
- [Lipopolysaccharides co-treated with IFNG protein] results in increased negative regulation of cell population proliferation, in Microglia, Cell Line, Tumor (PMID 23011206)
- Lipopolysaccharides results in increased negative regulation of cell population proliferation, in Lung, Microvessels, Endothelial Cells, Cells, Cultured (PMID 33930521)
- Lipopolysaccharides results in increased negative regulation of cell population proliferation, in Mast Cells, Cell Line, Tumor (PMID 36350155)
- Lipopolysaccharides results in increased negative regulation of cell population proliferation, in Kidney Tubules, Proximal, Cell Line, Transformed (PMID 36052886)
- MIR335 mRNA inhibits the reaction [Lipopolysaccharides results in increased negative regulation of cell population proliferation], in Kidney Tubules, Proximal, Cell Line, Transformed (PMID 36052886)
- N-(oxo-5,6-dihydrophenanthridin-2-yl)-N,N-dimethylacetamide hydrochloride inhibits the reaction [[Lipopolysaccharides co-treated with IFNG protein] results in increased negative regulation of cell population proliferation], in Microglia, Cell Line, Tumor (PMID 23011206)
- omega-N-Methylarginine inhibits the reaction [[Lipopolysaccharides co-treated with IFNG protein] results in increased negative regulation of cell population proliferation], in Microglia, Cell Line, Tumor (PMID 23011206)
- TLR4 protein inhibits the reaction [Apigenin inhibits the reaction [Lipopolysaccharides results in increased negative regulation of cell population proliferation]], in Mast Cells, Cell Line, Tumor (PMID 36350155)
- Trehalose inhibits the reaction [[Lipopolysaccharides co-treated with IFNG protein] results in increased negative regulation of cell population proliferation], in Microglia, Cell Line, Tumor (PMID 23011206)
- USP18 protein inhibits the reaction [Lipopolysaccharides results in increased negative regulation of cell population proliferation], in Lung, Microvessels, Endothelial Cells, Cells, Cultured (PMID 33930521)
- ZNF644 mRNA alternative form inhibits the reaction [MIR335 mRNA inhibits the reaction [Lipopolysaccharides results in increased negative regulation of cell population proliferation]], in Kidney Tubules, Proximal, Cell Line, Transformed (PMID 36052886)
- ZNF644 mRNA alternative form promotes the reaction [Lipopolysaccharides results in increased negative regulation of cell population proliferation], in Kidney Tubules, Proximal, Cell Line, Transformed (PMID 36052886)
- Lipopolysaccharides results in increased negative regulation of cellular metabolic process, in Gastric Mucosa, Cell Line, Transformed (PMID 35331853)
- NLRP3 protein inhibits the reaction [PRKAA1 protein inhibits the reaction [Lipopolysaccharides results in increased negative regulation of cellular metabolic process]], in Gastric Mucosa, Cell Line, Transformed (PMID 35331853)
- NLRP3 protein promotes the reaction [Lipopolysaccharides results in increased negative regulation of cellular metabolic process], in Gastric Mucosa, Cell Line, Transformed (PMID 35331853)
- PRKAA1 protein inhibits the reaction [Lipopolysaccharides results in increased negative regulation of cellular metabolic process], in Gastric Mucosa, Cell Line, Transformed (PMID 35331853)
- PRKAA1 protein promotes the reaction [puerarin inhibits the reaction [Lipopolysaccharides results in increased negative regulation of cellular metabolic process]], in Gastric Mucosa, Cell Line, Transformed (PMID 35331853)
- puerarin inhibits the reaction [Lipopolysaccharides results in increased negative regulation of cellular metabolic process], in Gastric Mucosa, Cell Line, Transformed (PMID 35331853)
- SIRT1 protein promotes the reaction [puerarin inhibits the reaction [Lipopolysaccharides results in increased negative regulation of cellular metabolic process]], in Gastric Mucosa, Cell Line, Transformed (PMID 35331853)
- Lipopolysaccharides results in increased negative regulation of glucose import, in Kidney, Kidney Tubules, Proximal, Cells, Cultured (PMID 38433477)
- NORAD inhibits the reaction [Lipopolysaccharides results in increased negative regulation of glucose import], in Kidney, Kidney Tubules, Proximal, Cells, Cultured (PMID 38433477)
- [Resveratrol co-treated with [Lipopolysaccharides binds to and results in increased activity of TLR4 protein]] affects negative regulation of interleukin-10 production, in Blood Cells, Cells, Cultured (PMID 24035785)
- HIPK1 protein inhibits the reaction [MIR335 mRNA inhibits the reaction [Lipopolysaccharides results in increased negative regulation of superoxide dismutase activity]], in Kidney Tubules, Proximal, Cell Line, Transformed (PMID 36052886)
- Lipopolysaccharides results in increased negative regulation of superoxide dismutase activity, in Lung, Microvessels, Endothelial Cells, Cells, Cultured (PMID 33930521)
- Lipopolysaccharides results in increased negative regulation of superoxide dismutase activity, in Kidney Tubules, Proximal, Cell Line, Transformed (PMID 36052886)
- MIR335 mRNA inhibits the reaction [Lipopolysaccharides results in increased negative regulation of superoxide dismutase activity], in Kidney Tubules, Proximal, Cell Line, Transformed (PMID 36052886)
- monophosphoryl lipid A inhibits the reaction [USP18 protein inhibits the reaction [Lipopolysaccharides results in increased negative regulation of superoxide dismutase activity]], in Lung, Microvessels, Endothelial Cells, Cells, Cultured (PMID 33930521)
- USP18 protein inhibits the reaction [Lipopolysaccharides results in increased negative regulation of superoxide dismutase activity], in Lung, Microvessels, Endothelial Cells, Cells, Cultured (PMID 33930521)
- ZNF644 mRNA alternative form inhibits the reaction [MIR335 mRNA inhibits the reaction [Lipopolysaccharides results in increased negative regulation of superoxide dismutase activity]], in Kidney Tubules, Proximal, Cell Line, Transformed (PMID 36052886)
- ZNF644 mRNA alternative form promotes the reaction [Lipopolysaccharides results in increased negative regulation of superoxide dismutase activity], in Kidney Tubules, Proximal, Cell Line, Transformed (PMID 36052886)
- Lipopolysaccharides results in increased neutrophil activation, in Neutrophils, Cells, Cultured (PMID 9801076)
- Lipopolysaccharides results in increased neutrophil activation, in Neutrophils (PMID 11302825)
- Thalidomide inhibits the reaction [Lipopolysaccharides results in increased neutrophil activation], in Neutrophils (PMID 11302825)
- alloin inhibits the reaction [Lipopolysaccharides results in increased nitric oxide biosynthetic process], in Human Umbilical Vein Endothelial Cells (PMID 30769049)
- fraxinellone inhibits the reaction [Lipopolysaccharides results in increased nitric oxide biosynthetic process], in Macrophages, Cell Line, Tumor (PMID 25448682)
- HMOX1 protein affects the reaction [alloin inhibits the reaction [Lipopolysaccharides results in increased nitric oxide biosynthetic process]], in Human Umbilical Vein Endothelial Cells (PMID 30769049)
- kaempferol inhibits the reaction [Lipopolysaccharides results in increased nitric oxide biosynthetic process], in Monocytes, Cell Line (PMID 28711657)
- Lipopolysaccharides results in increased nitric oxide biosynthetic process, in Macrophages, Cell Line, Tumor (PMID 25448682)
- Lipopolysaccharides results in increased nitric oxide biosynthetic process, in Monocytes, Cell Line (PMID 28711657)
- Lipopolysaccharides results in increased nitric oxide biosynthetic process, in Human Umbilical Vein Endothelial Cells (PMID 30769049)
- bisphenol A inhibits the reaction [[Lipopolysaccharides affects nitric oxide metabolic process] which results in increased abundance of Nitric Oxide], in Neutrophils (PMID 30112920)
- Lipopolysaccharides affects nitric oxide metabolic process, in Neutrophils (PMID 30112920)
- Lipopolysaccharides affects nitric oxide metabolic process, in Dental Pulp, Cells, Cultured (PMID 35608548)
- [Lipopolysaccharides affects nitric oxide metabolic process] which results in increased abundance of Nitric Oxide, in Neutrophils (PMID 30112920)
- [Lipopolysaccharides affects nitric oxide metabolic process] which results in increased abundance of Nitric Oxide, in Dental Pulp, Cells, Cultured (PMID 35608548)
- Lipopolysaccharides results in increased nitric oxide metabolic process, in Urinary Bladder, Epithelial Cells, Cell Line, Tumor (PMID 38009396)
- [Lipopolysaccharides results in increased nitric oxide metabolic process] which results in increased abundance of Nitric Oxide, in Urinary Bladder, Epithelial Cells, Cell Line, Tumor (PMID 38009396)
